ATF3 (activating transcription factor 3)
Homo sapiens, CollecTRI

Content: signed transcription factor to target gene interactions collected from curated and text-mined resources

Activated targets (27):
- PENK (proenkephalin): ExTRI, GEREDB, TRRUST; PMID 7935470, 8152431
- SNAI2 (snail family transcriptional repressor 2): ExTRI, NTNU curated; PMID 17952119, 21304988
- EPO (erythropoietin): ExTRI, NTNU curated; PMID 22138754
- CCL2 (C-C motif chemokine ligand 2): CytReg, ExTRI; PMID 24420912, 26554515
- CCL5 (C-C motif chemokine ligand 5): CytReg, DoRothEA-A, HTRI, TRRUST; PMID 10760799
- CCNA1 (cyclin A1): GEREDB; PMID 19582787
- LIF (LIF interleukin 6 family cytokine): CytReg, ExTRI; PMID 21900211, 28577574
- PPP1R15A (protein phosphatase 1 regulatory subunit 15A): ExTRI, GEREDB, GOA; PMID 14729979, 22033410
- IL1B (interleukin 1 beta): CytReg, GEREDB; PMID 19097984, 24951825
- CAV1 (caveolin 1): NTNU curated; PMID 17952119
- SLC11A1 (solute carrier family 11 member 1): ExTRI, NTNU curated; PMID 21300803, 23187734
- JUN (Jun proto-oncogene, AP-1 transcription factor subunit): NTNU curated; PMID 21304988
- WNT7B (Wnt family member 7B): ExTRI, NTNU curated; PMID 21304988
- GDF15 (growth differentiation factor 15): DoRothEA-A, ExTRI, NTNU curated, SIGNOR, TRRUST; PMID 15670751, 16286461, 20110283, 23178451
- SERPINE1 (serpin family E member 1): ExTRI, NTNU curated; PMID 17952119
- STAT1 (signal transducer and activator of transcription 1): ExTRI, GEREDB, NTNU curated; PMID 20600850
- DDIT3 (DNA damage inducible transcript 3): ExTRI, GOA, NTNU curated, TRRUST; PMID 10085237, 14729979, 22753726, 9343434
- IFNG (interferon gamma): CytReg, ExTRI, TRRUST; PMID 18268321, 18802113, 20002170, 20304822, 24951825
- FN1 (fibronectin 1): ExTRI, GEREDB, NTNU curated; PMID 17952119
- HSPB1 (heat shock protein family B (small) member 1): ExTRI, NTNU curated; PMID 12832543
- TWIST1 (twist family bHLH transcription factor 1): GEREDB, NTNU curated; PMID 17952119
- PMAIP1 (phorbol-12-myristate-13-acetate-induced protein 1): ExTRI, NTNU curated; PMID 19164757
- MMP9 (matrix metallopeptidase 9): GEREDB; PMID 20560878
- ECEL1 (endothelin converting enzyme like 1): ExTRI, GEREDB; PMID 18192274
- ASNS (asparagine synthetase (glutamine-hydrolyzing)): DoRothEA-A, ExTRI, HTRI, NTNU curated, SIGNOR, TRRUST; PMID 12881527, 15385533, 18840095
- IL10 (interleukin 10): CytReg; PMID 20351107
- TNF (tumor necrosis factor): CytReg, ExTRI; PMID 10964678, 12161427, 16688168, 24317040, 24951825

Repressed targets (33):
- CCL3 (C-C motif chemokine ligand 3): CytReg; PMID 26416280
- CCND1 (cyclin D1): ExTRI, NTNU curated; PMID 11375399, 16469745, 16984628
- MMP2 (matrix metallopeptidase 2): ExTRI, GEREDB, TRRUST; PMID 11792711, 15102941, 15280448, 18377912, 20560878
- TP53 (tumor protein p53): ExTRI, GEREDB, TRRUST; PMID 11792711, 12161427, 15102941, 20197462, 22991139
- CSF1 (colony stimulating factor 1): CytReg; PMID 24994901
- PCK1 (phosphoenolpyruvate carboxykinase 1): ExTRI, NTNU curated; PMID 11916968
- IRS2 (insulin receptor substrate 2): ExTRI, NTNU curated; PMID 18057093
- TLR4 (toll like receptor 4): ExTRI, NTNU curated; PMID 16688168
- IRS1 (insulin receptor substrate 1): ExTRI, GEREDB; PMID 16736133
- ABCC1 (ATP binding cassette subfamily C member 1 (ABCC1 blood group)): GEREDB; PMID 17003472
- PDX1 (pancreatic and duodenal homeobox 1): ExTRI, NTNU curated; PMID 21821004
- IL12B (interleukin 12B): CytReg, GEREDB; PMID 16688168, 17785797, 24317040, 26416280
- ADIPOQ (adiponectin, C1Q and collagen domain containing): ExTRI, GOA; PMID 16644691, 19932681
- CDC25A (cell division cycle 25A): ExTRI, NTNU curated; PMID 19060337, 23693077
- CXCL1 (C-X-C motif chemokine ligand 1): ExTRI, NTNU curated; PMID 24470589
- LDLR (low density lipoprotein receptor): DoRothEA-A, ExTRI, HTRI, TRRUST; PMID 21294679
- CDKN1A (cyclin dependent kinase inhibitor 1A): ExTRI, NTNU curated; PMID 18644986, 22046379
- IFNB1 (interferon beta 1): CytReg; PMID 26416280
- ADIPOR2 (adiponectin receptor 2): ExTRI, TRRUST; PMID 20423458, 20696134
- BECN1 (beclin 1): ExTRI, NTNU curated; PMID 24550138
- SORT1 (sortilin 1): ExTRI, NTNU curated; PMID 22466652
- ADIPOR1 (adiponectin receptor 1): ExTRI, TRRUST; PMID 20696134
- SELE (selectin E): ExTRI, TRRUST; PMID 10964678
- CCL4 (C-C motif chemokine ligand 4): CytReg, ExTRI; PMID 16982098, 24607962
- CCNA2 (cyclin A2): ExTRI, GEREDB, NTNU curated; PMID 16984628
- MMP1 (matrix metallopeptidase 1): ExTRI, NTNU curated; PMID 18802113
- CEBPA (CCAAT enhancer binding protein alpha): ExTRI, NTNU curated; PMID 22475484
- ATF3 (activating transcription factor 3): ExTRI, NTNU curated; PMID 10748147, 10979959, 16989641, 18719024, 19233874, 22989952
- PLN (phospholamban): ExTRI, NTNU curated; PMID 15231818
- IL6 (interleukin 6): CytReg, ExTRI; PMID 16688168, 17766920, 17785797, 18942706, 20203264, 20351107, 22105779, 24317040, 24951825
- GCLC (glutamate-cysteine ligase catalytic subunit): TFactS; PMID 15629866
- ID1 (inhibitor of DNA binding 1): ExTRI, TRRUST; PMID 20565867, 21467165
- PCK2 (phosphoenolpyruvate carboxykinase 2, mitochondrial): GEREDB; PMID 11916968

Targets with no sign in the literature, counted as activated by default (50):
- AGRP (agouti related neuropeptide): ExTRI; PMID 23462798
- AK4 (adenylate kinase 4): TRRUST; PMID 23002211
- APOB (apolipoprotein B): ExTRI; PMID 22466652
- AQP1 (aquaporin 1 (Colton blood group)): ExTRI; PMID 20828393
- ATF4 (activating transcription factor 4): ExTRI; PMID 10085237, 17042743, 23269699
- BAX (BCL2 associated X, apoptosis regulator): ExTRI; PMID 18644986
- CALCA (calcitonin related polypeptide alpha): ExTRI; PMID 22905241
- CD82 (CD82 molecule): ExTRI, TRRUST; PMID 21454613
- CH25H (cholesterol 25-hydroxylase): ExTRI; PMID 22473958
- CLDN1 (claudin 1): ExTRI; PMID 21900211
- CLIP1 (CAP-Gly domain containing linker protein 1): ExTRI; PMID 16092758
- CREBBP (CREB binding lysine acetyltransferase): ExTRI; PMID 18199529
- CXCL8 (C-X-C motif chemokine ligand 8): ExTRI; PMID 19374863
- DHDDS (dehydrodolichyl diphosphate synthase subunit): ExTRI; PMID 21927023
- DRG1 (developmentally regulated GTP binding protein 1): ExTRI; PMID 17178897
- EBP (EBP cholestenol delta-isomerase): ExTRI; PMID 22475484
- EGR1 (early growth response 1): ExTRI, NTNU curated; PMID 22390138
- EIF2AK2 (eukaryotic translation initiation factor 2 alpha kinase 2): ExTRI; PMID 16613840
- EPAS1 (endothelial PAS domain protein 1): GEREDB; PMID 18511933
- FTH1 (ferritin heavy chain 1): ExTRI; PMID 19374863
- GADD45A (growth arrest and DNA damage inducible alpha): ExTRI; PMID 23693077
- GADD45B (growth arrest and DNA damage inducible beta): ExTRI; PMID 22607375
- GADD45G (growth arrest and DNA damage inducible gamma): ExTRI; PMID 22607375
- GH1 (growth hormone 1): ExTRI; PMID 16326703
- GSN (gelsolin): ExTRI, NTNU curated; PMID 23536558
- HLA-DRB1 (major histocompatibility complex, class II, DR beta 1): ExTRI; PMID 21927023
- HSPA5 (heat shock protein family A (Hsp70) member 5): ExTRI; PMID 22905241
- IGF2 (insulin like growth factor 2): ExTRI; PMID 14508521
- IL13 (interleukin 13): GEREDB; PMID 19097984
- INS (insulin): ExTRI; PMID 22046379
- IRAK3 (interleukin 1 receptor associated kinase 3): ExTRI; PMID 23335080
- ITGA7 (integrin subunit alpha 7): ExTRI; PMID 21900211
- KIFBP (kinesin family binding protein): TRRUST; PMID 19219066
- KRAS (KRas proto-oncogene, GTPase): ExTRI; PMID 20197462
- MAP1LC3B (microtubule associated protein 1 light chain 3 beta): ExTRI; PMID 22905241
- MAP2K1 (mitogen-activated protein kinase kinase 1): ExTRI; PMID 12832543
- MAPK1 (mitogen-activated protein kinase 1): ExTRI; PMID 17014422
- MAPK8 (mitogen-activated protein kinase 8): ExTRI; PMID 12832543
- MYH6 (myosin heavy chain 6): ExTRI; PMID 11485922
- NFKB2 (nuclear factor kappa B subunit 2): ExTRI; PMID 24554706
- PCYT2 (phosphate cytidylyltransferase 2, ethanolamine): ExTRI; PMID 22905241
- PFDN4 (prefoldin subunit 4): ExTRI; PMID 12414651
- PRKACA (protein kinase cAMP-activated catalytic subunit alpha): ExTRI; PMID 8007991
- RBBP7 (RB binding protein 7, chromatin remodeling factor): ExTRI; PMID 12414651
- REG1B (regenerating family member 1 beta): ExTRI; PMID 12196572
- SERPINE2 (serpin family E member 2): ExTRI, NTNU curated; PMID 21900211
- TIMP3 (TIMP metallopeptidase inhibitor 3): ExTRI; PMID 23078099
- TREM1 (triggering receptor expressed on myeloid cells 1): ExTRI, NTNU curated; PMID 21421043
- VEGFA (vascular endothelial growth factor A): GEREDB; PMID 19097984
- WNT2 (Wnt family member 2): ExTRI; PMID 22046379
